Organism: Homo sapiens
Source: UniProt tissue, tissue

Members (4):
1. AK8, CCNO, CFAP45, CFAP52

Category: Respiratory cells